MNXR202691: reaction in the MetaNetX namespace

Reaction: (9Z)-octadecenoyl-CoA (MNXM1364155) + 1-octadecanoylglycerol (MNXM730611) = 1-octadecanoyl-3-(9Z-octadecenoyl)-glycerol (MNXM1379870) + CoA (MNXM727276)
Mass and charge balanced.
Compounds:
- (9Z)-octadecenoyl-CoA (MNXM1364155; chebi:57387), C39H64N7O17P3S, charge -4, SMILES CCCCCCCC/C=C\CCCCCCCC(=O)SCCNC(=O)CCNC(=O)[C@H](O)C(C)(C)COP(=O)([O-])OP(=O)([O-])OC[C@H]1O[C@@H](N2C=NC3=C2N=CN=C3N)[C@H](O)[C@@H]1OP(=O)([O-])[O-]
- 1-octadecanoylglycerol (MNXM730611; chebi:75555), C21H42O4, charge 0, SMILES CCCCCCCCCCCCCCCCCC(=O)OCC(O)CO
- 1-octadecanoyl-3-(9Z-octadecenoyl)-glycerol (MNXM1379870; chebi:197407), C39H74O5, charge 0, SMILES CCCCCCCC/C=C\CCCCCCCC(=O)OCC(O)COC(=O)CCCCCCCCCCCCCCCCC
- CoA (MNXM727276; chebi:57287), C21H32N7O16P3S, charge -4, SMILES CC(C)(COP(=O)([O-])OP(=O)([O-])OC[C@H]1O[C@@H](N2C=NC3=C2N=CN=C3N)[C@H](O)[C@@H]1OP(=O)([O-])[O-])[C@@H](O)C(=O)NCCC(=O)NCCS

The same reaction in each source database:
- Rhea 77583: 1-octadecanoylglycerol + (9Z)-octadecenoyl-CoA = 1-octadecanoyl-3-(9Z-octadecenoyl)-glycerol + CoA
